TGFB/SMAD/GLI2 signaling axis in cancer progression and metastasis
The TGF-β/SMAD/GLI2 signaling axis in cancer progression and metastasis. Delphine Javelaud, et al. Cancer Res. ;71(17):5606-5610. PMC3165102, F1

TGF-β ligand activation of specific cell surface serine-threonine kinase receptors activates the SMAD cascade, resulting in transcriptional activation of the GLI2 gene. GLI2 protein may either regulate target gene expression and exert pro-oncogenic activities downstream of TGF-β signaling or may contribute to Hedgehog (Hh)-driven signaling which occurs via Smoothened (SMO) activation in the primary cilium following Hh binding to the pathway inhibitory receptor Patched-1 (PTCH1).

Candidate Homo sapiens genes, from OCR of the figure and alias matching: SUFU, GLI2, SMO, SMAD3, GLI1, PTHLH, WNT5A, SMAD4, CCND1
Candidate Mus musculus genes, from OCR of the figure and alias matching: Sufu, Gli2, Smo, Smad3, Gli1, Tgfb2, Pthlh, Wnt5a, Smad4, Ccnd1
